Ceramide is a biosynthetic hub in the sphingolipid (SL) pathway
Drug targeting of sphingolipid metabolism: sphingomyelinases and ceramidases. Daniel Canals, et al. Br J Pharmacol. 2011 Jun;163(4):694-712. PMC3111673, F1

Ceramide is a biosynthetic hub in the sphingolipid (SL) pathway. De novo lineal biosynthesis of SLs leads to the irreversible point of reduction of dihydroceramide to ceramide. Ceramide is a central biosynthetic point from where different SLs are synthesized and might be interconverted. Ceramide can be phosphorylated to the bioactive SL ceramide 1–phosphate or glucosylated (or galactosylated, not shown) to glucosyl-ceramide, which is the first step to complex SLs. Ceramide can also be converted to sphingomyelin, an important structural compound of biological membranes. Finally, ceramide can be hydrolysed by ceramidases to sphingosine, which can be phosphorylated to sphingosine-1-phosphate, a pro-survival cellular signal. Sphingomyelinases (SMase) and ceramidases (CDase) enzyme reactions are indicated in the figure. R- different possible acyl chain length.
